DCAF1+DDB1+UBR5
Organism: Homo sapiens
Identifier: complex of O95071_Q16531_Q9Y4B6

Regulation collected from pathway and interaction resources:
DYRK2 (Dual specificity tyrosine-phosphorylation-regulated kinase 2) activates DCAF1+DDB1+UBR5 [SIGNOR; PMID 19287380]

Intercellular roles and location: intracellular